Pathway figure: Estrogen related receptor alpha in castration-resistant prostate cancer cells promotes tumor progression in bone
Paper: Estrogen related receptor alpha in castration-resistant prostate cancer cells promotes tumor progression in bone. Anais Fradet, et al. Oncotarget. 2016 Nov 22;7(47):77071-77086. PMC5363569, F8
Possible Homo sapiens genes, matched automatically to the figure's text: POSTN, TGFB1, WNT5A, VEGFA, TRANK1

Caption: Pathway 1: Increased expression of pro-resorption factors (VEGF-A, WNT5A, TGFβ1) in PCa tumors overexpressing ERRα leads to direct stimulation of Oc formation. Pathway 2: Increased expression of pro-osteoblastic factors (VEGF-A,WNT5A, TGFβ1) in PCa tumors overexpressing ERRα that leads to direct stimulation of Ob formation. Pathway 3: Indirect stimulation of osteoclasts through osteoblasts (via the regulation of rankl in Ob for the osteolytic model). Pathway 4: Stimulation of the metastatic niche through the stimulation of postn in fibroblasts infiltrating tumors by TGFβ1 secreted by tumor cells. Ob: osteoblast; Oc: osteoclast; direct signaling (in green), indirect signaling (in orange).
